Organism: Histophilus somni (strain 129Pt) (Haemophilus somnus)

Member: Acyl carrier protein, gene acpP (HS_0168), UniProt Q0I0V3
  Location: Cytoplasm
  Function: Carrier of the growing fatty acid chain in fatty acid biosynthesis.
  Evidence for the pathway: by sequence model
Member: 3-hydroxydecanoyl-[acyl-carrier-protein] dehydratase, gene fabA (HS_0907), UniProt Q0I3F9, EC 4.2.1.59, 5.3.3.14
  a (3R)-hydroxyacyl-[ACP] = a (2E)-enoyl-[ACP] + H2O [RHEA:13097]
  (3R)-hydroxydecanoyl-[ACP] = (2E)-decenoyl-[ACP] + H2O [RHEA:41860]
  (2E)-decenoyl-[ACP] = (3Z)-decenoyl-[ACP] [RHEA:23568]
  Location: Cytoplasm
  Evidence for the pathway: by sequence model
Member: Beta-ketoacyl-[acyl-carrier-protein] synthase III, gene fabH (HS_0165), UniProt Q0I0V6, EC 2.3.1.180
  malonyl-[ACP] + acetyl-CoA + H(+) = 3-oxobutanoyl-[ACP] + CO2 + CoA [RHEA:12080]
  Location: Cytoplasm
  Function: Catalyzes the condensation reaction of fatty acid synthesis by the addition to an acyl acceptor of two carbons from malonyl-ACP. Catalyzes the first condensation reaction which initiates fatty acid synthesis and may therefore play a role in governing the total rate of fatty acid production. Possesses both acetoacetyl-ACP synthase and acetyl transacylase activities. Its substrate specificity determines the biosynthesis of branched-chain and/or straight-chain of fatty acids.
  Evidence for the pathway: by sequence model

Pathway: fatty acid biosynthesis (lipid metabolism) in Histophilus somni (strain 129Pt) (Haemophilus somnus).
